Reaction: UDP-N-acetyl-alpha-D-mannosamine + UDP-N-acetyl-alpha-D-glucosamine + 45 UDP-alpha-D-glucose + 45 CDP-glycerol + H2O = 46 UDP + 45 CMP + UMP + Glycerol teichoic acid n45 unlinked glucose substituted
Not balanced or not checked.
Compounds:
- UDP-N-acetyl-alpha-D-mannosamine (MNXM1101258; chebi:68623), C17H25N3O17P2, charge -2, SMILES CC(=O)N[C@@H]1[C@@H](OP(=O)([O-])OP(=O)([O-])OC[C@H]2O[C@@H](N3C=CC(=O)NC3=O)[C@H](O)[C@@H]2O)O[C@H](CO)[C@@H](O)[C@@H]1O
- UDP-N-acetyl-alpha-D-glucosamine (MNXM1104529; chebi:57705), C17H25N3O17P2, charge -2, SMILES CC(=O)N[C@H]1[C@@H](OP(=O)([O-])OP(=O)([O-])OC[C@H]2O[C@@H](N3C=CC(=O)NC3=O)[C@H](O)[C@@H]2O)O[C@H](CO)[C@@H](O)[C@@H]1O
- UDP-alpha-D-glucose (MNXM1364019; chebi:58885), C15H22N2O17P2, charge -2, SMILES O=C1C=CN([C@@H]2O[C@H](COP(=O)([O-])OP(=O)([O-])O[C@H]3O[C@H](CO)[C@@H](O)[C@H](O)[C@H]3O)[C@@H](O)[C@H]2O)C(=O)N1
- CDP-glycerol (MNXM740148; chebi:58311), C12H19N3O13P2, charge -2, SMILES NC1=NC(=O)N([C@@H]2O[C@H](COP(=O)([O-])OP(=O)([O-])OC[C@H](O)CO)[C@@H](O)[C@H]2O)C=C1
- H2O (WATER; mnx:WATER), H2O, charge 0, SMILES [H]O[H]
- UDP (MNXM1102128; chebi:58223), C9H11N2O12P2, charge -3, SMILES O=C1C=CN([C@@H]2O[C@H](COP(=O)([O-])OP(=O)([O-])[O-])[C@@H](O)[C@H]2O)C(=O)N1
- CMP (MNXM1103302; chebi:60377), C9H12N3O8P, charge -2, SMILES NC1=NC(=O)N([C@@H]2O[C@H](COP(=O)([O-])[O-])[C@@H](O)[C@H]2O)C=C1
- UMP (MNXM1104823; chebi:57865), C9H11N2O9P, charge -2, SMILES O=C1C=CN([C@@H]2O[C@H](COP(=O)([O-])[O-])[C@@H](O)[C@H]2O)C(=O)N1
- Glycerol teichoic acid n45 unlinked glucose substituted (MNXM164814; biggM:gtca3_45_BS)

The same reaction in each source database:
- BiGG: 45 CMP C9H12N3O8P + 91 H+ + 46 UDP C9H11N2O12P2 + UMP C9H11N2O9P + Glycerol teichoic acid  n45   unlinked  glucose substituted C421H749N2O464P46 = H2O H2O + UDP-N-acetyl-D-glucosamine + UDP-N-acetyl-D-mannosamine + 45 UDPglucose + 45 CDPglycerol C12H19N3O13P2

Names: Glycerol teichoic acid n45 unlinked glucose substituted

Source identifiers: BiGG TECA3S45
MetaNetX MNXR143407
